Pathway figure: Schematic representation of steps involved in flow-mediated dilation (FMD) generation from the initiation of the shear-stress stimulus (step 1) to the resultant vessel diameter change (step 6)
Paper: Assessment of flow-mediated dilation in humans: a methodological and physiological guideline. Dick H. J. Thijssen, et al. Am J Physiol Heart Circ Physiol. 2011 Jan;300(1):H2-H12. PMC3023245, F1

Caption: Schematic representation of steps involved in flow-mediated dilation (FMD) generation from the initiation of the shear-stress stimulus (step 1) to the resultant vessel diameter change (step 6). Blood flow-associated shear stress is sensed by deformation of mechanosensitive structures at the cell membrane. These structures could include the glycocalyx, the primary cilia, and mechanosensitive ion channels (). Shear-stress mechanotransduction activates a signaling cascade that results in vasodilator production (step 2). The vasodilators produced and predominantly involved in FMD appear to depend on the nature of the shear-stress stimulus () and the endothelial phenotype (). Vasodilators must diffuse from the endothelial cell into the smooth muscle cell (step 3). Nitric oxide (NO) may react with reactive oxygen species (ROS), decreasing its bioavailability (). In the vascular smooth muscle, vasodilators trigger a signaling cascade that results in a lowering of calcium concentration and vasorelaxation (step 4). Vessel wall structural factors (e.g., relative proportions of collagen and elastin or wall-to-lumen ratio) may influence the diameter change that results from a given degree of smooth muscle relaxation () (step 5). FMD is quantified as the change in vessel diameter from baseline dimensions before the application of the shear-stress stimulus (step 6). Given the established vasoprotective properties of NO, FMD is often intended as an index of NO bioavailability (, ). Thus efforts have been directed at identifying specific protocols and stimulus profiles that are able to isolate the NO pathway (step 7). Examining vasodilatory responses to exogenous nitroglycerin can isolate and interrogate function downstream of the endothelium. EDHF, endothelial-derived hyperpolarizing factor; PG, vasodilatory prostaglandins; CYP 450, cytochrome P450; eNOS, endothelial NO synthase.
